Thermodynamics of the reactions of catalase (EC 1.11.1.6), NIST TECRDB

H2O2(aq) = 1/2 O2(aq) + H2O(l)
  Nelson D.P.; Kiesow L.A.; Anal. Biochem.; 49 474 (1972). Method: calorimetry. Buffer: none.
  - ΔH -100.4 kJ/mol, T 298.15 K
H2O2(aq) = 1/2 O2(aq) + H2O(l)
  Liang Y.; Wang C.-X.; Wu D.-Q.; Song Z.-H.; Qu S.-S.; Zou G.-L.; Gaodeng Xuexiao Huaxue Xuebao; 16 924 1995 Method: calorimetry. Buffer: phosphate (0.067 mol dm-3).
  - ΔH -83.7 kJ/mol, T 298.15 K, pH 7.0
H2O2(aq) = 1/2 O2(aq) + H2O(l)
  Liang Y.; Wu Y.; Li D.; Wang C.; Liu Y.; Qu S.; Zou G.; Thermochim. Acta; 307 149 (1997). Method: calorimetry. Buffer: phosphate.
  - T 298.15 K, pH 7, rating B